Peptidoglycan biosynthesis in Tropheryma whipplei (strain Twist) (Whipple's bacillus)

Class: Cell wall biogenesis

Member: D-alanine--D-alanine ligase, gene ddl (TWT_505), UniProt Q83G28, EC 6.3.2.4
  2 D-alanine + ATP = D-alanyl-D-alanine + ADP + phosphate + H(+) [RHEA:11224]
  Cofactors: Mg(2+), Mn(2+)
  Location: Cytoplasm
  Evidence for the pathway: by sequence model
Member: Phospho-N-acetylmuramoyl-pentapeptide-transferase, gene mraY (TWT_224), UniProt Q83GN4, EC 2.7.8.13
  UDP-N-acetyl-alpha-D-muramoyl-L-alanyl-gamma-D-glutamyl-meso-2,6-diaminopimeloyl-D-alanyl-D-alanine + di-trans,octa-cis-undecaprenyl phosphate = di-trans,octa-cis-undecaprenyl diphospho-N-acetyl-alpha-D-muramoyl-L-alanyl-D-glutamyl-meso-2,6-diaminopimeloyl-D-alanyl-D-alanine + UMP [RHEA:28386]
  Cofactors: Mg(2+)
  Location: Cell membrane; Multi-pass membrane protein
  Evidence for the pathway: by sequence model
Member: UDP-N-acetylenolpyruvoylglucosamine reductase, gene murB (TWT_718), UniProt Q83FK5, EC 1.3.1.98
  UDP-N-acetyl-alpha-D-muramate + NADP(+) = UDP-N-acetyl-3-O-(1-carboxyvinyl)-alpha-D-glucosamine + NADPH + H(+) [RHEA:12248]
  Cofactors: FAD
  Location: Cytoplasm
  Evidence for the pathway: by sequence model
Member: UDP-N-acetylmuramoylalanine--D-glutamate ligase, gene murD (TWT_226), UniProt Q83GN2, EC 6.3.2.9
  UDP-N-acetyl-alpha-D-muramoyl-L-alanine + D-glutamate + ATP = UDP-N-acetyl-alpha-D-muramoyl-L-alanyl-D-glutamate + ADP + phosphate + H(+) [RHEA:16429]
  Location: Cytoplasm
  Evidence for the pathway: by sequence model
Member: UDP-N-acetylmuramyl-tripeptide synthetase, gene murE (TWT_225), UniProt Q83GN3, EC 6.3.2.-
  Location: Cytoplasm
  Function: Catalyzes the addition of an amino acid to the nucleotide precursor UDP-N-acetylmuramoyl-L-alanyl-D-glutamate (UMAG) in the biosynthesis of bacterial cell-wall peptidoglycan.
  Evidence for the pathway: by sequence model
Member: UDP-N-acetylglucosamine--N-acetylmuramyl-(pentapeptide) pyrophosphoryl-undecaprenol N-acetylglucosamine transferase, gene murG (TWT_228), UniProt Q820Y4, EC 2.4.1.227
  di-trans,octa-cis-undecaprenyl diphospho-N-acetyl-alpha-D-muramoyl-L-alanyl-D-glutamyl-meso-2,6-diaminopimeloyl-D-alanyl-D-alanine + UDP-N-acetyl-alpha-D-glucosamine = di-trans,octa-cis-undecaprenyl diphospho-[N-acetyl-alpha-D-glucosaminyl-(1->4)]-N-acetyl-alpha-D-muramoyl-L-alanyl-D-glutamyl-meso-2,6-diaminopimeloyl-D-alanyl-D-alanine + UDP + H(+) [RHEA:31227]
  Location: Cell membrane; Peripheral membrane protein; Cytoplasmic side
  Evidence for the pathway: by sequence model
